The Mammalian Reovirus Pre-forming Peptide, Mu-1 (Mu-1) Family (TC 1.A.60)

Transporter Classification Database family. Class 1: Channels/Pores; subclass 1.A: α-Type Channels. 4 transport systems.

1.A.60.1.1  Core protein Mu-1 (42aas; 1TMS) (Agosto et al., 2006). The reovirus myristoylated µ1N pore forming peptide derived from the N-terminus of the µ1 viral capsid protein (708aas). Permeability order: Cs+ > Rb+ > K+ > Na+ > Li+ (crystal structures are available for chains A-U).
Example: Mu-1 of mammalian reovirus (P12397) [Viruses]
Substrates: lithium(1+), sodium(1+), potassium(1+), rubidium(1+), caesium(1+)
Protein: M2 (P12397) - Outer capsid protein mu-1 - Reovirus type 2 (strain D5/Jones) (T2J) (Mammalian orthoreovirus 2) - Virion / Lipid-anchor
PMIDs: 3354208, 1328674
Pfam: PF05993

1.A.60.1.2  Outer shell protein of 638 aas and 0 - 8 TMSs, based on a hydropathy plot.
Example: Shell protein of Chinook aquareovirus
Protein: QEG08248.1 - outer shell protein - Chinook aquareovirus

1.A.60.1.3  Major virion structural protein of 652 aa
Example: Structural protein of Atlantic halibut reovirus
Protein: QBX90057.1 - major virion structural protein - Atlantic halibut reovirus

1.A.60.1.4  VP4, the S6 gene outer membrane protein of 650 aas with possibly as many as 3 TMSs in the C-terminal region of the protein from Aquareovirus G. A smaller protein (the S10 gene protein of 273 aas) overlaps with the N-terminal 273aas of this one with identical aas in the entire region of overlap.
Example: VP4 of Grass Carp Reovirus, Aquareovirus
Substrates: molecule
Protein: S10 (B2BNE9) - Outer capsid protein VP7 - Aquareovirus G (isolate American grass carp/USA/PB01-155/-) (AQRV-G) - Virion